Complex: Exocyst complex
Organism: Saccharomyces cerevisiae S288C
Complex Portal accession: CPX-1890

Recruited to sites of active exocytosis and membrane expansion, where it mediates the tethering of secretory vesicles to the plasma membrane in preparation for soluble N-ethylmaleimide-sensitive factor (NSF) attachment protein receptor (SNARE)-mediated membrane fusion. The exocyst is localized to the emerging bud tip, where it mediates exocytosis for the asymmetric expansion of daughter cell surfaces during polarized cell growth. During cytokinesis, the exocyst is localized to the mother–daughter cell junction to mediate abscission. The targeting of secretory vesicles to the plasma membrane involves direct interactions of the exocyst with PI(4,5)P2. In addition, a number of small GTP-binding proteins interact with components of the exocyst and regulate the assembly, localization, and function of this complex.

Properties: Assembles by side-by-side packing of rod-shaped subunits composed of helical bundles with the eight subunits binding to each other through intertwined long coiled-coils which form an antiparallel zip measuring 86-128 A (63-115 residues).

Gene Ontology: exocyst (GO:0000145); phosphatidylinositol-4,5-bisphosphate binding (GO:0005546); vesicle docking involved in exocytosis (GO:0006904)

Components:
1. EXO70 (Exocyst complex component EXO70, UniProt P19658)
2. SEC15 (Exocyst complex component SEC15, UniProt P22224)
3. SEC6 (Exocyst complex component SEC6, UniProt P32844)
4. SEC8 (Exocyst complex component SEC8, UniProt P32855)
5. SEC3 (Exocyst complex component SEC3, UniProt P33332)
6. EXO84 (Exocyst complex component EXO84, UniProt P38261)
7. SEC5 (Exocyst complex component SEC5, UniProt P89102)
8. SEC10 (Exocyst complex component SEC10, UniProt Q06245)

PDB structures: 5yfp
EMDB maps: EMD-6827
Evidence: physical interaction evidence used in manual assertion (ECO:0000353); intact:EBI-800676
References: PMID 26240175, PMID 29335562